ADA: innate immunity interactions
Curated in InnateDB. Organism: Homo sapiens.

- Ubiquitination reaction involving ADA and UBB (ubiquitination reaction). ubiquitinase assay, T cell, T-lymphocyte cell line, PMID 24816145